Left side:
- lipid A [lipid A(4−)]: CHEBI:58712; formula C12H18N2O15P2R4, charge -4; SMILES *N[C@H]1[C@H](OC[C@H]2O[C@H](OP(=O)([O-])[O-])[C@H](N*)[C@@H](O*)[C@@H]2O)O[C@H](CO)[C@@H](OP(=O)([O-])[O-])[C@@H]1O*
- a 1,2-diacyl-sn-glycero-3-phosphoethanolamine [1,2-diacyl-sn-glycero-3-phosphoethanolamine zwitterion]: CHEBI:64612; formula C7H12NO8PR2, charge 0; SMILES [1*]C(=O)OC[C@H](COP(=O)([O-])OCC[NH3+])OC([2*])=O
- H(+) [hydron]: CHEBI:15378; formula H, charge 1; SMILES [H+]
Right side:
- lipid A 4'-(2-aminoethyl diphosphate) [lipid A 4'-(2-aminoethyl diphosphate) oxoanion]: CHEBI:134350; formula C14H25N3O18P3R4, charge -3; SMILES *N[C@H]1[C@H](OC[C@H]2O[C@H](OP(=O)([O-])[O-])[C@H](N*)[C@@H](O*)[C@@H]2O)O[C@H](CO)[C@@H](OP(=O)([O-])OP(=O)([O-])OCC[NH3+])[C@@H]1O*
- a 1,2-diacyl-sn-glycerol [1,2-diacyl-sn-glycerol]: CHEBI:17815; formula C5H6O5R2, charge 0; SMILES [1*]C(=O)OC[C@H](CO)OC([2*])=O
Reaction SMILES (left to right): *N[C@H]1[C@H](OC[C@H]2O[C@H](OP(=O)([O-])[O-])[C@H](N*)[C@@H](O*)[C@@H]2O)O[C@H](CO)[C@@H](OP(=O)([O-])[O-])[C@@H]1O*.[1*]C(=O)OC[C@H](COP(=O)([O-])OCC[NH3+])OC([2*])=O.[H+]>>*N[C@H]1[C@H](OC[C@@]2([H])O[C@H](OP(=O)([O-])[O-])[C@H](N*)[C@@H](O*)[C@@H]2O)O[C@H](CO)[C@@H](OP(=O)([O-])OP(=O)([O-])OCC[NH3+])[C@@H]1O*.[1*]C(=O)OC[C@H](CO)OC([2*])=O
Status: approved, chemically balanced.

Literature: PMID:23192031, PMID:23810904, PMID:20384697, PMID:20194750, PMID:15489235

These participants make up RHEA:51740: lipid A + a 1,2-diacyl-sn-glycero-3-phosphoethanolamine + H(+) = lipid A 4'-(2-aminoethyl diphosphate) + a 1,2-diacyl-sn-glycerol
General form of 1 reaction(s):
- lipid A (E. coli) + a 1,2-diacyl-sn-glycero-3-phosphoethanolamine + H(+) = lipid A 4'-(2-aminoethyl diphosphate) (E. coli) + a 1,2-diacyl-sn-glycerol (RHEA:46900)
